Curated chemical-gene interactions, Comparative Toxicogenomics Database
Organism: organism not stated

Effects on cell and tissue processes:
- the compound results in decreased phosphofructokinase activity (PMID 17178)

Compound: sarcophine (MeSH C014804)
